Organism: Homo sapiens

Subunits:
Fibronectin (FN1, UniProt P02751). Anastellin binds fibronectin and induces fibril formation. This fibronectin polymer, named superfibronectin, exhibits enhanced adhesive properties. Both anastellin and superfibronectin inhibit tumor growth, angiogenesis and metastasis. Anastellin activates p38 MAPK and inhibits lysophospholipid signaling
Integrin alpha-5 (ITGA5, UniProt P08648). Integrin alpha-5/beta-1 is a receptor for fibronectin and fibrinogen. It recognizes the sequence R-G-D in its ligands. In case of HIV-1 infection, the interaction with extracellular viral Tat protein seems to enhance angiogenesis in Kaposi's sarcoma lesions.
Integrin beta-1 (ITGB1, UniProt P05556)
Protein NOV homolog (NOV, UniProt P48745). Immediate-early protein likely to play a role in cell growth regulation.

Enzyme or complex: ITGA5-ITGB1-FN-1-NOV complex